Nicotinic acetylcholine receptor activation contributes to abnormal foraging and leads to colony loss/failure via abnormal role change within caste
Adverse outcome pathway 88, AOP-Wiki. Short name: nAChR activation - colony loss 6

Events in order:
1. Molecular initiating event: Activation, Nicotinic acetylcholine receptor [molecular level]
2. Key event: Desensitization, Nicotinic acetylcholine receptor [molecular level]
3. Key event: Altered, Ca2+-calmodulin activated signal transduction [cellular level]
4. Key event: Impairment, Learning and memory [individual level]
5. Key event: Abnormal, Foraging activity and behavior [individual level]
6. Key event: Weakened, Colony [population level]
7. Adverse outcome: Death/Failure, Colony [population level]

Causal links:
- Activation, Nicotinic acetylcholine receptor leads to Desensitization, Nicotinic acetylcholine receptor (adjacent)
- Desensitization, Nicotinic acetylcholine receptor leads to Altered, Ca2+-calmodulin activated signal transduction (adjacent)
- Altered, Ca2+-calmodulin activated signal transduction leads to Impairment, Learning and memory (adjacent)
- Impairment, Learning and memory leads to Abnormal, Foraging activity and behavior (adjacent)
- Abnormal, Foraging activity and behavior leads to Weakened, Colony (adjacent)
- Weakened, Colony leads to Death/Failure, Colony (adjacent)
- Activation, Nicotinic acetylcholine receptor leads to Impairment, Learning and memory (non-adjacent)

Taxa (evidence): Honey bee

Evidence for chemical initiation (Activation, Nicotinic acetylcholine receptor):
Text from LaLone et al. (2017) Weight of evidence evaluation of a network of adverse outcome pathways linking activaiton of the nicotinic acetylcholine receptor in honey bees to colony death. Science of the Total Environment 584-585, 751-775:
"The nicotinoids and neonicotinoids are both agonists of the nAChR
(Tomizawa and Casida, 2003); however, neonicotinoids are the primary
chemicals considered in the AOPs relevant to bees.
The potency of a nAChR agonist is dependent on the receptor subunit
composition, structurally important amino acid residues at the
binding site, and the ionization status of the chemical at physiological
pH (Tomizawa and Casida, 2003; Dani and Bertrand, 2007). For example,
nicotine is a classical vertebrate nAChR agonist; however, it has relatively
low affinity (and insecticidal activity) for the invertebrate
nAChR. Due to ionization, nicotine is poor at passing though the ion-impermeable
barrier surrounding the insect central nervous system(CNS;
Tomizawa and Casida, 2003). Conversely, non-ionizable neonicotinoids
readily translocate into the insect CNS and have high affinity for the
nAChR (e.g., Drosophila nAChR IC50 4.6 nM imidacloprid), with limited
or no binding activity to vertebrate nAChR (Tomizawa and Casida,
2003). Various studies have demonstrated that similarities and differences
in key amino acid residues in the ligand binding domain across
species can lead to structural and binding site differences that dictate
chemical interaction with the receptor (Dani and Bertrand, 2007;
Matsuda et al., 2009; Tomizawa and Casida, 2009; Jones and Sattelle,
2010; LaLone et al., 2016). Due to the intended insecticidal action of
neonicotinoids, a growing number of studies have been conducted to
evaluate potential adverse effects in non-target species such as honey
bees exposed to neonicotinoids, particularly imidacloprid, clothianidin,
and thiamethoxam. Some of the results of these studies are included
in subsequent AOP descriptions."